Potential Links between Impaired One-Carbon Metabolism Due to Polymorphisms, Inadequate B-Vitamin Status, and the Development of Alzheimer’s Disease
Potential Links between Impaired One-Carbon Metabolism Due to Polymorphisms, Inadequate B-Vitamin Status, and the Development of Alzheimer’s Disease. Barbara Troesch, et al. Nutrients. 2016 Dec;8(12):803. PMC5188458, F1

Metabolic pathways of the one-carbon metabolism: (A) Overview of the three cycles; (B) Methionine cycle: remethylation of homocysteine to methionine; (C) Transsulfuartion pathway: Irreversible conversion of homocysteine into cysteine; (D) Remethylation of vitamin B12 to its active form; CBS: cystathionine β-synthase; CT: γ-cystathionase; FAD: flavin adenine dinucleotide; MTHF: methylenetetrahydrofolate; MTHFR: methylenetetrahydrofolate reductase; MS: methionine synthase; MSR: methionine synthase reductase; NADP(H): (Hydroxy) Nicotinamide adenine dinucleotide phosphate; SAH: S-adenosylhomocysteine; SAM: S-adenosylmethionine; SHMT: serine hydroxymethyltransferase THF: tetrahydrofolate.

Text mining of the figure suggests these Homo sapiens genes: HLA-DRB1, CBS, MTHFR
